Candidate Homo sapiens genes, from OCR of the figure and alias matching: SYK, LYN, VAV1, MTOR, CD5, STAT1, STAT3

Caption: Key signaling pathways affected by CD5 expression. (a) A cartoon representing the major kinases and signaling pathways whose activities are affected by CD5 expression in Jok-1 B cells. Only the major kinases and signaling pathways are shown based on the kinome array analysis and WB in the current study and data from the literature. (b) WB showing phosphorylation (top) and total protein levels (bottom) of Akt and S6K in Jok-1, Jok-E1A and Jok-E1B cells. (c) Immunoprecipitation with anti-CD5 mAb in Jok-E1A cells reveals that CD5 associates with Lyn, the p85 regulatory unit of PI3K, c-Cbl and Vav1. Representative of three independent experiments. ITAM, immune receptor tyrosine-based activation motifs; TK, tyrosine kinase; WB, western blotting.
Paper: CD5 expression promotes IL-10 production through activation of the MAPK/Erk pathway and upregulation of TRPC1 channels in B lymphocytes. Soizic Garaud, et al. Cell Mol Immunol. 2018 Feb;15(2):158-170. PMC5811677, F3
Pathway figure: Key signaling pathways affected by CD5 expression
